CPT1A: innate immunity interactions
Curated in InnateDB. Organism: Homo sapiens.

RNF2 (RING1B) physically associates with CPT1A (physical association). anti bait coimmunoprecipitation, epithelial cell, prostate gland, PMID 24457600